TNRC6A: pathway-derived functional interactions
Reactome functional interaction network. Organism: Homo sapiens.

- TNRC6A is functionally linked, without direction, to [same complex, same reaction, shared input] AGO1, AGO2, AGO3, AGO4, MOV10.
- TNRC6A is functionally linked, without direction, to [same reaction, shared input] TNRC6B, TNRC6C.